MNXR194736: 15268

Reaction: succinate [side 1] + 3 Na(+) [side 2] = succinate [side 2] + 3 Na(+) [side 1]
Mass and charge balanced. Transport between compartments.
Compounds:
- succinate (MNXM25; chebi:30031), C4H4O4, charge -2, SMILES O=C([O-])CCC(=O)[O-]
- Na(+) (MNXM27; chebi:29101), Na, charge 1, SMILES [Na+]

The same reaction in each source database:
- SABIO-RK 15268#2 (15268): 3 Na+ [outside] + Succinate [inside] <=> 3 Na+ [inside] + Succinate [outside]
